A compound

## Properties
  Formula: C29H34O15
  Exact mass: 622.1898
  Mol weight: 622.57

The compound described above: Orobanchoside
KEGG compound C10481
Also called: Crenatoside

## Cross-references
  CAS: 61276-16-2
  PubChem: 12664
  ChEBI: 7785
  KNApSAcK: C00002763
  NIKKAJI: J642.149K
